methane,quinol:oxygen oxidoreductase
KEGG reaction R09518

## Equation
Methane + Hydroquinone + Oxygen <=> Methanol + Quinone + H2O

## Compounds
- H2O (C00001, H2O)
- Oxygen (C00007, O2)
- Methanol (C00132, CH4O)
- Methane (C01438, CH4)
- Quinone (C15602)
- Hydroquinone (C15603)

## Substrate-product pairs
- Methanol / Methane (RC00173)

## Pathways
- Methane metabolism (map00680)
- Metabolic pathways (map01100)
- Microbial metabolism in diverse environments (map01120)
- Carbon metabolism (map01200)

## Modules
- Methane oxidation, methanotroph, methane => formaldehyde (M00174)

## Enzymes
- methane monooxygenase (particulate) (EC 1.14.18.3)

## Orthologs
- methane monooxygenase subunit A (pmoA, K10944)
- methane/ammonia monooxygenase subunit B (pmoB-amoB, K10945)
- methane/ammonia monooxygenase subunit C (pmoC-amoC, K10946)

## Cross-references
- RHEA: 30358
